H4C8 (Homo sapiens): relations recorded in NCI Pathway Interaction Database
Pathway Commons derived these pairs by rule from the database's reactions. Any PMIDs belong to those reactions, and may not test the pair.

H4C8 has its state changed by HDAC10 [PMID 8843877, 9139820, 9150135, 9150137, 9651585, 9790534 and 51 more]; HDAC9.